Regulation of WNT Signaling by VSX2 During Optic Vesicle Patterning in Human Induced Pluripotent Stem Cells
Regulation of WNT Signaling by VSX2 During Optic Vesicle Patterning in Human Induced Pluripotent Stem Cells. Elizabeth E Capowski, et al. Stem Cells. ;34(11):2625-2634. PMC5156591, F5

VSX2WT acts in multiple ways to maintain NR identity. On a gene expression level, VSX2 antagonizes expression of WNT pathway genes and MITF, resulting in the promotion of NR fate at the expense of RPE in hiPSC-OVs (A). In the absence of functional VSX2 (i.e. VSX2R200Q hiPSC-OVs), expression of WNT pathway genes and MITF are unchecked, leading to RPE production over NR (B).

Automatic matches of the figure's words to Homo sapiens gene names (unchecked): MITF, VSX2, WNT6, WNT10B, WNT9B, WNT4, WNT8B, WNT9A, WNT7A, WNT11, WNT2B, WNT1, WNT5B, WNT16, WNT3A, WNT10A, WNT5A, WNT2, WNT7B, WNT8A, WNT3
